ADAM17 (Homo sapiens): relations recorded in PhosphoSitePlus

ADAM17 has its phosphorylation controlled by MAPK1 [PMID 12058067, 18187448, 18722532, 20188673, 21570469, 21586567 and 13 more]; MAPK14 [PMID 12058067, 18187448, 18722532, 20188673, 21570469, 21586567 and 13 more]; MAPK3 [PMID 12058067, 18187448, 18722532, 20188673, 21570469, 21586567 and 13 more]; PRKCA [PMID 12058067, 18187448, 18722532, 20188673, 21570469, 21586567 and 13 more]; PRKCD [PMID 12058067, 18187448, 18722532, 20188673, 21570469, 21586567 and 13 more]; PRKCE [PMID 12058067, 18187448, 18722532, 20188673, 21570469, 21586567 and 13 more].
ADAM17 has its state changed by MAPK14 [PMID 10497257, 10601018, 12058067, 12621058, 18187448, 18722532 and 17 more]; PRKCA [PMID 12058067, 18187448, 18722532, 20188673, 21570469, 21586567 and 13 more]; PRKCD [PMID 12058067, 18187448, 18722532, 20188673, 21570469, 21586567 and 13 more]; PRKCE [PMID 12058067, 18187448, 18722532, 20188673, 21570469, 21586567 and 13 more].